Organism: Escherichia fergusonii (strain ATCC 35469 / DSM 13698 / CCUG 18766 / IAM 14443 / JCM 21226 / LMG 7866 / NBRC 102419 / NCTC 12128 / CDC 0568-73)

Sub-pathway: N-acetyl-alpha-D-glucosamine 1-phosphate from alpha-D-glucosamine 6-phosphate (route II)
Step 2 of 2: Bifunctional protein GlmU, gene glmU (EFER_4028), UniProt B7LK74, EC 2.7.7.23, 2.3.1.157
  alpha-D-glucosamine 1-phosphate + acetyl-CoA = N-acetyl-alpha-D-glucosamine 1-phosphate + CoA + H(+) [RHEA:13725]
  N-acetyl-alpha-D-glucosamine 1-phosphate + UTP + H(+) = UDP-N-acetyl-alpha-D-glucosamine + diphosphate [RHEA:13509]
  Cofactors: Mg(2+)
  Location: Cytoplasm
  Function: Catalyzes the last two sequential reactions in the de novo biosynthetic pathway for UDP-N-acetylglucosamine (UDP-GlcNAc). The C-terminal domain catalyzes the transfer of acetyl group from acetyl coenzyme A to glucosamine-1-phosphate (GlcN-1-P) to produce N-acetylglucosamine-1-phosphate (GlcNAc-1-P), which is converted into UDP-GlcNAc by the transfer of uridine 5-monophosphate (from uridine 5-triphosphate), a reaction catalyzed by the N-terminal domain.
  Evidence for the pathway: by sequence model

Sub-pathway: UDP-N-acetyl-alpha-D-glucosamine from N-acetyl-alpha-D-glucosamine 1-phosphate
Step 1 of 1: Bifunctional protein GlmU, gene glmU (EFER_4028), UniProt B7LK74, EC 2.7.7.23, 2.3.1.157
  alpha-D-glucosamine 1-phosphate + acetyl-CoA = N-acetyl-alpha-D-glucosamine 1-phosphate + CoA + H(+) [RHEA:13725]
  N-acetyl-alpha-D-glucosamine 1-phosphate + UTP + H(+) = UDP-N-acetyl-alpha-D-glucosamine + diphosphate [RHEA:13509]
  Cofactors: Mg(2+)
  Location: Cytoplasm
  Evidence for the pathway: by sequence model

Pathway: UDP-N-acetyl-alpha-D-glucosamine biosynthesis (nucleotide-sugar biosynthesis) in Escherichia fergusonii (strain ATCC 35469 / DSM 13698 / CCUG 18766 / IAM 14443 / JCM 21226 / LMG 7866 / NBRC 102419 / NCTC 12128 / CDC 0568-73).
